Reaction: O2 + 3-Hydroxykynurenamine <-> NH3 + H2O2 + 4,8-Dihydroxyquinoline (SABIO-RK)